Translation in Escherichia coli DH1
Subsystem of iEcDH1_1363, a genome-scale metabolic model of Escherichia coli DH1. It holds 1 reaction and 1 gene.
The model file names no subsystems; reactions are grouped by the subsystem or pathway that their identifiers have in BiGG, VMH, KEGG or MetaCyc, so a group may be only a fragment of its pathway.

- 2 H+ + Alpha-D-Ribose 5-phosphate + Uracil -> H2O + Pseudouridine 5 phosphate C9H11N2O9P in the cytosol. Pseudouridylate synthase, encoded by EcDH1_1078.